dehydrophos biosynthesis

Source: MetaCyc pathway diagram

Processes:
1. phosphoenolpyruvate + H+ <=> 3-phosphonopyruvate
   catalysed by: FrbD; Fom1; RhiH; phosphoenolpyruvate mutase; Ppm; phosphoenolpyruvate mutase (needs or is activated by Mg2+) (inhibited by sulfite, nitrate, oxalate, hydrogencarbonate); DhpE
2. H+ + 3-phosphonopyruvate => phosphonoacetaldehyde + CO2
   catalysed by: 3-phosphonopyruvate decarboxylase (RhiE, RhiF); Ppd; Fom2; DhpF; phosphonopyruvate decarboxylase
3. phosphonoacetaldehyde + NADH + H+ => 2-hydroxyethylphosphonate + NAD+
   catalysed by: DhpG; PhpC; FomC
4. 2-oxoglutarate + 2-hydroxyethylphosphonate + O2 => CO2 + succinate + 1,2-dihydroxyethylphosphonate
   catalysed by: DhpA
5. 1,2-dihydroxyethylphosphonate + ATP => H+ + 1-hydroxy-2-phosphorylethylphosphonate + ADP
   catalysed by: DhpB
6. 1-hydroxy-2-phosphorylethylphosphonate + NAD+ => 2 H+ + NADH + 1-oxo-2-phosphorylethylphosphonate
   catalysed by: DhpC
7. glu + 1-oxo-2-phosphorylethylphosphonate => 1-amino-2-phosphorylethylphosphonate + 2-oxoglutarate
   catalysed by: DhpD
8. an L-leucyl-[tRNALeu] + 1-amino-2-phosphorylethylphosphonate => [1-(2-amino-4-methylpentanamido)ethenyl]phosphonate + phosphate + a tRNALeu
   catalysed by: DhpH
9. [1-(2-amino-4-methylpentanamido)ethenyl]phosphonate + a glycyl-[tRNAGly] => demethyldehydrophos + a tRNAGly + H+
   catalysed by: DhpK
10. SAM + demethyldehydrophos => H+ + SAH + dehydrophos
   catalysed by: DhpI (inhibited by SAH)

Identifier: PWY-6682
